Curated chemical-gene interactions, Comparative Toxicogenomics Database
Organism: Homo sapiens

The compound results in increased expression of mRNA:
- CD36 (PMID 17360047)

The compound results in increased expression of protein:
- CD36 (PMID 17360047)

Effects on cell and tissue processes:
- [the compound results in decreased cellular response to amyloid-beta] which results in increased cell death, in Neurons, Cell Line, Tumor (PMID 31104297)
- the compound inhibits the reaction [APP protein modified form results in decreased cellular metabolic process], in Neurons, Cell Line, Tumor (PMID 28721267)
- the compound results in decreased cellular response to amyloid-beta, in Neurons, Cell Line, Tumor (PMID 31104297)

Compound: arvanil (MeSH C121153)
